Pathway figure: TGFB/Smad canonical signaling pathway
Paper: The Dual Role of TGFβ in Human Cancer: From Tumor Suppression to Cancer Metastasis. Jean-Jacques Lebrun. ISRN Mol Biol. 2012;2012:381428. PMC4899619, F1
Text mining of the figure suggests these Homo sapiens genes: LAP, SMAD4, ACRV1, BMP2, BMPR2

Caption: The TGFβ/Smad canonical signaling pathway. TGFβ belongs to a superfamily of growth factors that also includes the activins and BMPs. The active TGFβ ligand is a dimeric molecule composed of two monomers linked by a disulfide bridge and hydrophobic interactions. Each TGFβ subunit is synthesized as a large inactive precursor molecule bound to accessory proteins (LAP and LTBP). This precursor is stored in the extracellular matrix (ECM) and can be rapidly cleaved and activated by several proteolytic mechanisms to become bioavailable. Signal transduction starts with ligand binding to a complex of specific serine/threonine kinase receptors (type I, type II). The type II receptor is constitutively autophosphorylated and, upon ligand binding, transphosphorylates the juxtamembrane region of the type I receptor. This is followed by phosphorylation and recruitment of the R-Smads to the type I receptor and phospho-R-Smad complex formation with common partner Smad4 in the cytoplasm. The Smad complex is then translocated to the nucleus where it interacts with various transcription factors, coactivators, or corepressors to regulate target gene expression. The table lists the different ligands from the superfamily and their interactions with specific receptors and R-Smad proteins.
